SMIM10 (Homo sapiens): relations recorded in Comparative Toxicogenomics Database
Gene-to-gene relations here were derived automatically, often by joining two papers through a shared chemical. They need not mean that one gene acts on the other.

SMIM10 has its expression controlled by TGFB1 [PMID 30165855].
SMIM10 is affected by 17beta-estradiol [PMID 30165855]; S-(1,2-dichlorovinyl)-L-cysteine [PMID 35811015]; aflatoxin B1 [PMID 27153756]; all-trans-retinoic acid [PMID 33167477]; benzo[a]pyrene [PMID 27901495]; bisphenol A [PMID 31601247]; diethylstilbestrol [PMID 36621641]; lipopolysaccharide [PMID 35811015]; nickel atom [PMID 25583101]; sunitinib [PMID 31533062].